C4a-C6a:*-O6a:C8y+O4a-C8y+O6a
KEGG reaction class RC00075 (atom-type changes at the reaction centre, the different atoms and the matched atoms)

Substrate-product pairs:
* 4-Hydroxy-3-methoxy-benzaldehyde / Vanillate
* 4-Hydroxy-3-methylbenzaldehyde / 4-Hydroxy-3-methylbenzoate
* Aromatic aldehyde / Aromatic acid
* 3-Hydroxy-4-hydroxymethyl-2-methylpyridine-5-carboxylate / Isopyridoxal
* 4-Hydroxybenzoate / 4-Hydroxybenzaldehyde
* 3-Hydroxybenzoate / 3-Hydroxybenzaldehyde
* 2-Naphthaldehyde / 2-Naphthoic acid
* 3-Methylsalicylaldehyde / 3-Methylsalicylate
* 4-Hydroxymethylsalicylaldehyde / 4-Hydroxymethylsalicylate
* 3-Hydroxy-2-methylpyridine-4,5-dicarboxylate / 2-Methyl-3-hydroxy-5-formylpyridine-4-carboxylate
* 2-Furoate / Furfural
* 2,5-Dihydroxybenzoate / Gentisate aldehyde
* Phthalate / 2-Carboxybenzaldehyde
* 5-Hydroxymethyl-2-furaldehyde / 5-Hydroxymethyl-2-furoate
* 8-Demethyl-8-formylriboflavin 5'-phosphate / 8-Carboxy-8-demethylriboflavin 5'-phosphate
* 1-Hydroxy-2-naphthoate / 1-Hydroxy-2-naphthaldehyde
* 3-Dimethylallyl-4-hydroxybenzoate / 3-Dimethylallyl-4-hydroxybenzaldehyde
* 3-Methylbenzaldehyde / m-Methylbenzoate
* 1-Naphthaldehyde / 1-Naphthoic acid
* Toluate / p-Tolualdehyde
* 4-Chlorobenzoate / 4-Chlorobenzaldehyde
* Salicylate / Salicylaldehyde
* 2-Methylbenzaldehyde / o-Toluate
* Benzoate / Benzaldehyde
* 4-Sulfobenzoate / 4-Sulfobenzaldehyde
* Uracil 5-carboxylate / Uracil 5-carbaldehyde
* 3-Formylsalicylic acid / 2-Hydroxyisophthalic acid
* Pyridoxal / 4-Pyridoxate
* 4-Isopropylbenzaldehyde / p-Cumate

Reactions:
* 4-Hydroxy-3-methoxy-benzaldehyde + NAD+ + H2O <=> Vanillate + NADH + H+ (R05699)
* 4-Hydroxy-3-methylbenzaldehyde + NADP+ + H2O <=> 4-Hydroxy-3-methylbenzoate + NADPH + H+ (R11195)
* Aromatic aldehyde + NAD+ + H2O <=> Aromatic acid + NADH + H+ (R01486)
* Isopyridoxal + NAD+ + H2O <=> 3-Hydroxy-4-hydroxymethyl-2-methylpyridine-5-carboxylate + NADH + H+ (R12265)
* 4-Hydroxybenzaldehyde + NADP+ + H2O <=> 4-Hydroxybenzoate + NADPH + H+ (R01294)
* 3-Hydroxybenzaldehyde + NAD+ + H2O <=> 3-Hydroxybenzoate + NADH + H+ (R07667)
* Aromatic aldehyde + Oxygen + H2O <=> Aromatic acid + Hydrogen peroxide (R01489)
* Vanillate + NAD+ + H2O <=> 4-Hydroxy-3-methoxy-benzaldehyde + Oxygen + NADH + H+ (R05273)
* 2-Naphthaldehyde + NAD+ + H2O <=> 2-Naphthoic acid + NADH + H+ (R06928)
* 3-Methylsalicylaldehyde + NAD+ + H2O <=> 3-Methylsalicylate + NADH + H+ (R06914)
* 4-Hydroxybenzoate + Acceptor + H2O <=> 4-Hydroxybenzaldehyde + Reduced acceptor + Oxygen (R01303)
* 4-Hydroxymethylsalicylaldehyde + NAD+ + H2O <=> 4-Hydroxymethylsalicylate + NADH + H+ (R06935)
* 3-Hydroxybenzaldehyde + NADP+ + H2O <=> 3-Hydroxybenzoate + NADPH + H+ (R07666)
* 3-Hydroxy-2-methylpyridine-4,5-dicarboxylate + NADH + H+ <=> 2-Methyl-3-hydroxy-5-formylpyridine-4-carboxylate + H2O + NAD+ (R04524)
* Furfural + H2O + Oxygen <=> 2-Furoate + Hydrogen peroxide (R10212)
* 2,5-Dihydroxybenzoate + Hydrogen peroxide <=> Gentisate aldehyde + Oxygen + H2O (R02657)
* 2-Carboxybenzaldehyde + NAD+ + H2O <=> Phthalate + NADH + H+ (R05643)
* 5-Hydroxymethyl-2-furaldehyde + H2O + Oxygen <=> 5-Hydroxymethyl-2-furoate + Hydrogen peroxide (R10216)
* Gentisate aldehyde + NAD+ + H2O <=> 2,5-Dihydroxybenzoate + NADH + H+ (R02655)
* 4-Hydroxybenzaldehyde + NAD+ + H2O <=> 4-Hydroxybenzoate + NADH + H+ (R01293)
* 8-Demethyl-8-formylriboflavin 5'-phosphate + H2O + Acceptor <=> 8-Carboxy-8-demethylriboflavin 5'-phosphate + Reduced acceptor (R11962)
* 1-Hydroxy-2-naphthaldehyde + NAD+ + H2O <=> 1-Hydroxy-2-naphthoate + NADH + H+ (R05649)
* 3-Dimethylallyl-4-hydroxybenzaldehyde <=> 3-Dimethylallyl-4-hydroxybenzoate (R06763)
* 3-Methylbenzaldehyde + NADP+ + H2O <=> m-Methylbenzoate + NADPH + H+ (R05664)
* 1-Naphthaldehyde + NAD+ + H2O <=> 1-Naphthoic acid + NADH + H+ (R06918)
* p-Tolualdehyde + NADP+ + H2O <=> Toluate + NADPH + H+ (R05289)
* 4-Chlorobenzoate <=> 4-Chlorobenzaldehyde + H2O (R05252)
* Salicylaldehyde + NAD+ + H2O <=> Salicylate + NADH + H+ (R02941)
* 2-Methylbenzaldehyde + NADP+ + H2O <=> o-Toluate + NADPH + H+ (R05663)
* Benzaldehyde + NAD+ + H2O <=> Benzoate + NADH + H+ (R01419)
* 4-Sulfobenzaldehyde + NAD+ + H2O <=> 4-Sulfobenzoate + NADH + H+ (R05272)
* Benzaldehyde + NADP+ + H2O <=> Benzoate + NADPH + H+ (R01420)
* Uracil 5-carbaldehyde + 2-Oxoglutarate + Oxygen <=> Uracil 5-carboxylate + Succinate + CO2 (R08611)
* 3-Formylsalicylic acid + Oxygen + H2O <=> 2-Hydroxyisophthalic acid + Hydrogen peroxide (R06924)
* Pyridoxal + Oxygen + H2O <=> 4-Pyridoxate + Hydrogen peroxide (R01709)
* Aromatic aldehyde + AMP + Diphosphate + NADP+ <=> Aromatic acid + NADPH + ATP + H+ (R01490)
* 4-Isopropylbenzaldehyde + NAD+ + H2O <=> p-Cumate + NADH + H+ (R05235)

Pathways:
* Tyrosine metabolism (rn00350)
* Furfural degradation (rn00365)
* Novobiocin biosynthesis (rn00401)
* Xylene degradation (rn00622)
* Toluene degradation (rn00623)
* Polycyclic aromatic hydrocarbon degradation (rn00624)
* Naphthalene degradation (rn00626)
* Aminobenzoate degradation (rn00627)
* Vitamin B6 metabolism (rn00750)
* Biosynthesis of various antibiotics (rn00998)
* Metabolic pathways (rn01100)
* Biosynthesis of secondary metabolites (rn01110)
* Microbial metabolism in diverse environments (rn01120)
* Degradation of aromatic compounds (rn01220)

Orthologs:
* benzaldehyde dehydrogenase (NAD) [EC:1.2.1.28] (K00141)
* salicylaldehyde dehydrogenase [EC:1.2.1.65] (K00152)
* aldehyde oxidase [EC:1.2.3.1] (K00157)
* p-cumic aldehyde dehydrogenase (K10618)
* aldehyde dehydrogenase [EC:1.2.1.-] (K11947)
* 5-(hydroxymethyl)furfural/furfural oxidase [EC:1.1.3.47 1.1.3.-] (K16873)
* 2-formylbenzoate dehydrogenase [EC:1.2.1.78] (K18275)
* 5-formyl-3-hydroxy-2-methylpyridine 4-carboxylic acid 5-dehydrogenase [EC:1.2.1.100] (K18612)
* 4-formylbenzenesulfonate dehydrogenase [EC:1.2.1.62] (K19630)
* 4-hydroxybenzaldehyde dehydrogenase (NADP+) [EC:1.2.1.96] (K20199)
* vanillin dehydrogenase [EC:1.2.1.67] (K21802)
* 8-demethyl-8-aminoriboflavin-5'-phosphate synthase [EC:2.6.1.114] (K22598)
